(+)-neoisomenthol (cpd24550) in ModelSEED biochemistry

formula C10H20O, charge 0, mass 156.0; SMILES CC(C)[C@H]1CC[C@@H](C)C[C@H]1O; InChIKey NOOLISFMXDJSKH-OPRDCNLKSA-N

MetaCyc CPD-4945

Formed in:
- NADPH + H+ + (+)-Isomenthone <=> NADP + (+)-neoisomenthol (rxn24058)
- NADPH + H+ + (R)-(+)-Citronellal => NADP + (+)-neoisomenthol (rxn35955, EC 1.1.1.71)
- NADH + H+ + (R)-(+)-Citronellal => NAD + (+)-neoisomenthol (rxn35956, EC 1.1.1.71)
- NADPH + H+ + (S)-(-)-Citronellal => NADP + (+)-neoisomenthol (rxn36067, EC 1.1.1.71)
- NADH + H+ + (S)-(-)-Citronellal => NAD + (+)-neoisomenthol (rxn36068, EC 1.1.1.71)
- NADPH + Decanal => NADP + H+ + (+)-neoisomenthol (rxn36069, EC 1.1.1.71)
- NADH + Decanal => NAD + H+ + (+)-neoisomenthol (rxn36070, EC 1.1.1.71)
- NADPH + 3 H+ + Geranial => NADP + (+)-neoisomenthol (rxn36071, EC 1.1.1.71)
- NADH + 3 H+ + Geranial => NAD + (+)-neoisomenthol (rxn36072, EC 1.1.1.71)
Consumed in:
- NADP + (+)-neoisomenthol <=> NADPH + 3 H+ + 4-isopropylcyclohexenecarbaldehyde (rxn35890, EC 1.1.1.71)
- NAD + (+)-neoisomenthol <=> NADH + 3 H+ + 4-isopropylcyclohexenecarbaldehyde (rxn35891, EC 1.1.1.71)